MNXR120080: heparosan-glucuronate 5-epimerase

Reaction: an [acharan]-alpha-L-iduronate (MNXM148888) = a [heparosan]-beta-D-glucuronate (MNXM728869)
Mass and charge balanced.
EC numbers: 5.1.3.36 (heparosan-glucuronate 5-epimerase)

The same reaction in each source database:
- MetaCyc RXN-16431: a [heparosan]-beta-D-glucuronate <=> an [acharan]-alpha-L-iduronate
